ANGPT4 promotes angiogenesis via TIE2 signaling in endothelial cells (Human)
GO-CAM causal activity model. Organism: Homo sapiens.
Gene products: AKT1, ANGPT4, TEK

Activities in causal order:
1. receptor ligand activity, enabled by ANGPT4 [PMID 15284220]
   input: TEK [PMID 15284220]
   part of: Tie signaling pathway (part of angiogenesis) [PMID 15284220]
   directly positively regulates (+) step 2 (TEK transmembrane receptor protein kinase activity) [PMID 15284220]
2. transmembrane receptor protein kinase activity, enabled by TEK [PMID 11513602]
   part of: Tie signaling pathway (part of angiogenesis) [PMID 15284220]
   indirectly positively regulates (+) step 3 (AKT1 protein serine/threonine kinase activity) [PMID 15284220]
3. protein serine/threonine kinase activity, enabled by AKT1 [PMID 10983986]
   part of: phosphatidylinositol 3-kinase/protein kinase B signal transduction [PMID 28147277]